KLRK1
Organism: Homo sapiens

Complexes listed under this subunit:
1. KLRK1 x2, ULBP3 [PDB; PDB:1kcg]
2. KLRK1 x2, RAET1L [PDB; PDB:4s0u]
3. MICA-KLRK1-HCST complex: KLRK1, MICA, HCST [CORUM; PMID 11239445]
4. MICB-KLRK1-HCST complex: KLRK1, MICB, HCST [CORUM, Compleat; PMID 11239445]
5. ULBP3-KLRK1-HCST complex: KLRK1, ULBP3, HCST [CORUM, Compleat; PMID 11239445]
6. ULBP1-KLRK1-HCST complex: KLRK1, ULBP1, HCST [CORUM, Compleat; PMID 11239445]
7. KLRK1 x2 [PDB; PDB:8ea7, PDB:8ea9, PDB:8se6, PDB:8ea5, PDB:8ea8, PDB:8se5, PDB:8ea6, PDB:8eaa]
8. KLRK1 x2, MICA [PDB; PDB:7fi9, PDB:7fi8, PDB:7fi6, PDB:8tm2, PDB:1hyr, PDB:8tm0, PDB:7fi7, PDB:7fi5]
9. NKG2D_II_receptor: KLRK1, HCST [CellChatDB, CellPhoneDB, Cellinker, Compleat, ICELLNET; PMID 12732206, 15771571, 11239445, 10426993, 10426994]